A compound

## Properties
* Formula: C31H44N7O20P3S
* Exact mass: 959.1575
* Mol weight: 959.70

## Reactions
* this compound + NADPH + H+ <=> 5-Hydroxyconiferaldehyde + CoA + NADP+ (R06569, EC 1.2.1.44)
* this compound + S-Adenosyl-L-methionine <=> Sinapoyl-CoA + S-Adenosyl-L-homocysteine (R06578, EC 2.1.1.104)
* 5-Hydroxyferulic acid + CoA + ATP <=> this compound + AMP + Diphosphate (R06583, EC 6.2.1.12)
* Feruloyl-CoA <=> this compound (R06584)

## Pathways
* Phenylpropanoid biosynthesis (map00940)
* Biosynthesis of phenylpropanoids (map01061)
* Metabolic pathways (map01100)
* Biosynthesis of secondary metabolites (map01110)

## Classification
* Lipids > FA  Fatty acyls > FA07 Fatty esters > FA0705 Fatty acyl CoAs
* Phytochemical compounds > Phenylpropanoids > Monolignols > Coniferyl alcohol derivatives

The compound described above: 5-Hydroxyferuloyl-CoA
KEGG compound C12203

## Cross-references
* CAS: 59862-14-5
* PubChem: 14349
* LIPIDMAPS: LMFA07050268
* KNApSAcK: C00007361
* PDB-CCD: FRE[PDBj]
* NIKKAJI: J985.469J
